TMEM173-TBK1 complex
Homo sapiens, CORUM

Functions: cardioblast migration
Cell line: HEK294T cells
Purification: coimmunoprecipitation; pull down
Reference: PMID 29547894

Subunits (2):
- STING1 (stimulator of interferon response cGAMP interactor 1): Stimulator of interferon genes protein
- TBK1 (TANK binding kinase 1): Serine/threonine-protein kinase TBK1
